RHEA:80455: 2,4-dimethylbenzyl alcohol + O2 = 2,4-dimethylbenzaldehyde + H2O2

Left side:
- 2,4-dimethylbenzyl alcohol: CHEBI:231516; formula C9H12O, charge 0; SMILES Cc1ccc(CO)c(C)c1
- O2 [dioxygen]: CHEBI:15379; formula O2, charge 0; SMILES O=O
Right side:
- 2,4-dimethylbenzaldehyde: CHEBI:178624; formula C9H10O, charge 0; SMILES Cc1ccc(C=O)c(C)c1
- H2O2 [hydrogen peroxide]: CHEBI:16240; formula H2O2, charge 0; SMILES OO
Reaction SMILES (left to right): CC1=CC=C(CO)C(C)=C1.O=O>>CC1=CC(C)=C(C=O)C=C1.[H]OO[H]
Status: approved, chemically balanced.
Gene Ontology function: GO:0047682 aryl-alcohol oxidase activity
Specific form of: an aromatic primary alcohol + O2 = an aromatic aldehyde + H2O2 (RHEA:17541)

Literature: PMID:10809692
